Pathway: acetyl-CoA biosynthesis
Organism: Streptococcus agalactiae serotype III (strain NEM316)

Class: Metabolic intermediate biosynthesis

Sub-pathway: acetyl-CoA from acetate
Step 1 of 2: Acetate kinase, gene ackA (gbs0167), UniProt Q8E7I7, EC 2.7.2.1
  acetate + ATP = acetyl phosphate + ADP [RHEA:11352]
  Cofactors: Mg(2+), Mn(2+)
  Location: Cytoplasm
  Evidence for the pathway: by sequence model
